linifanib
Type: chemical
Organism: Homo sapiens
Identifier: CHEBI:91435

Targets:
linifanib (chemical) down-regulates the activity of CSF1R by chemical inhibition. PMID 22037378
linifanib (chemical) down-regulates the activity of FLT1 by chemical inhibition. PMID 16648571
linifanib (chemical) down-regulates the activity of FLT3 by chemical inhibition. PMID 22037378
linifanib (chemical) down-regulates the activity of FLT4 by chemical inhibition. PMID 16648571
linifanib (chemical) down-regulates KDR by chemical inhibition. Other
linifanib (chemical) down-regulates the activity of KDR by chemical inhibition. PMID 22037378
linifanib (chemical) down-regulates PDGFRA by chemical inhibition. Other
linifanib (chemical) down-regulates PDGFRB by chemical inhibition. Other